glycolipid desaturation (part 2 of 2)

Organisms with evidence: Arabidopsis thaliana
Source: PlantCyc 17.0

Reactions in order (part 2 of 2):
15. 1-18:2-2-16:1-monogalactosyldiacylglycerol + dioxygen + 2 reduced ferredoxin [iron-sulfur] cluster + 2 H+ => 1-18:2-2-16:2-monogalactosyldiacylglycerol + 2 H2O + 2 oxidized ferredoxin [iron-sulfur] cluster (EC 1.14.19.23; RXN-8305)
   enzyme: ω-6 fatty acid desaturase [Arabidopsis thaliana], encoded by fad6 (AT4G30950); located in chloroplast; evidence: PMID 7846158, 10677432. Note: Chloroplast omega-6 desaturase is necessary for desaturating 16:1 and 18:1 fatty acids to 16:2 and 18:2 on all 16:1- or 18:1-containing chloroplast membrane lipids including phosphatidyl glycerol, monogalactosyldiacylglycerol, digalactosyldiaclyglycerol, and sulfoguinovosyldiacylglycerol. However the further desaturated products of phosphatidylglycerol are minor components of the chloroplast membrane lipid pool.
   enzyme: omega-6 desaturase [Chlamydomonas reinhardtii], encoded by DES6 (CHLREDRAFT_56668); evidence: PMID 17932292, 9498569, 18545969. Note: DES6, omega-6-FAD, chloroplast isoform MapMan: 11.2.4 lipid metabolism.FA desaturation.omega 6 desaturase ProMEX peptides
   follows step 4
16. 1-18:2-2-16:2-monogalactosyldiacylglycerol + dioxygen + 2 reduced ferredoxin [iron-sulfur] cluster + 2 H+ => 1-18:2-2-16:3-monogalactosyldiacylglycerol + 2 H2O + 2 oxidized ferredoxin [iron-sulfur] cluster (EC 1.14.19.35; RXN-8306)
   enzyme: ω-3 fatty acid desaturase [Arabidopsis thaliana], gene not recorded; located in chloroplast; evidence: PMID 8226956. Note: Chloroplast omega-3 desaturase desaturates 16:2 and 18:2 fatty acids to 16:3 and 18:3 on all 16:2- or 18:2-containing chloroplast membrane lipids including phosphatidylglycerol, monogalactosyldiacylglycerol, digalactosyldiaclyglycerol, and sulfoguinovosyldiacylglycerol. However, the further desaturated products of phosphatidylglycerol are minor composites of the chloroplast membrane lipid pool.
   enzyme: ω-3 fatty acid desaturase [Arabidopsis thaliana], gene not recorded; located in chloroplast; evidence: PMID 7846164. Note: Fad8-encoded fatty acid desaturase is functionally equivalent to fad7-encoded desaturase. The fad8 gene expression is low temperature induced.
   follows step 10
17. 1-18:2-2-16:3-monogalactosyldiacylglycerol + dioxygen + 2 reduced ferredoxin [iron-sulfur] cluster + 2 H+ => 1-18:3-2-16:3-monogalactosyldiacylglycerol + 2 H2O + 2 oxidized ferredoxin [iron-sulfur] cluster (EC 1.14.19.35; RXN-8301)
   enzyme: ω-3 fatty acid desaturase [Arabidopsis thaliana], gene not recorded; located in chloroplast; evidence: PMID 8226956. Note: Chloroplast omega-3 desaturase desaturates 16:2 and 18:2 fatty acids to 16:3 and 18:3 on all 16:2- or 18:2-containing chloroplast membrane lipids including phosphatidylglycerol, monogalactosyldiacylglycerol, digalactosyldiaclyglycerol, and sulfoguinovosyldiacylglycerol. However, the further desaturated products of phosphatidylglycerol are minor composites of the chloroplast membrane lipid pool.
   enzyme: ω-3 fatty acid desaturase [Arabidopsis thaliana], gene not recorded; located in chloroplast; evidence: PMID 7846164. Note: Fad8-encoded fatty acid desaturase is functionally equivalent to fad7-encoded desaturase. The fad8 gene expression is low temperature induced.
   follows step 14
18. 1-18:2-2-18:2-monogalactosyldiacylglycerol + dioxygen + 2 reduced ferredoxin [iron-sulfur] cluster + 2 H+ => 1-18:3-2-18:2-monogalactosyldiacylglycerol + 2 H2O + 2 oxidized ferredoxin [iron-sulfur] cluster (EC 1.14.19.35; RXN-8366)
   enzyme: ω-3 fatty acid desaturase [Arabidopsis thaliana], gene not recorded; located in chloroplast; evidence: PMID 8226956. Note: Chloroplast omega-3 desaturase desaturates 16:2 and 18:2 fatty acids to 16:3 and 18:3 on all 16:2- or 18:2-containing chloroplast membrane lipids including phosphatidylglycerol, monogalactosyldiacylglycerol, digalactosyldiaclyglycerol, and sulfoguinovosyldiacylglycerol. However, the further desaturated products of phosphatidylglycerol are minor composites of the chloroplast membrane lipid pool.
   enzyme: ω-3 fatty acid desaturase [Arabidopsis thaliana], gene not recorded; located in chloroplast; evidence: PMID 7846164. Note: Fad8-encoded fatty acid desaturase is functionally equivalent to fad7-encoded desaturase. The fad8 gene expression is low temperature induced.
19. 1-18:3-2-18:2-monogalactosyldiacylglycerol + dioxygen + 2 reduced ferredoxin [iron-sulfur] cluster + 2 H+ => 1-18:3-2-18:3-monogalactosyldiacylglycerol + 2 H2O + 2 oxidized ferredoxin [iron-sulfur] cluster (EC 1.14.99.35; RXN-8369)
   enzyme: ω-3 fatty acid desaturase [Arabidopsis thaliana], gene not recorded; located in chloroplast; evidence: PMID 8226956. Note: Chloroplast omega-3 desaturase desaturates 16:2 and 18:2 fatty acids to 16:3 and 18:3 on all 16:2- or 18:2-containing chloroplast membrane lipids including phosphatidylglycerol, monogalactosyldiacylglycerol, digalactosyldiaclyglycerol, and sulfoguinovosyldiacylglycerol. However, the further desaturated products of phosphatidylglycerol are minor composites of the chloroplast membrane lipid pool.
   enzyme: ω-3 fatty acid desaturase [Arabidopsis thaliana], gene not recorded; located in chloroplast; evidence: PMID 7846164. Note: Fad8-encoded fatty acid desaturase is functionally equivalent to fad7-encoded desaturase. The fad8 gene expression is low temperature induced.
20. 1-18:2-2-18:2-monogalactosyldiacylglycerol + dioxygen + 2 reduced ferredoxin [iron-sulfur] cluster + 2 H+ => 1-18:2-2-18:3-monogalactosyldiacylglycerol + 2 H2O + 2 oxidized ferredoxin [iron-sulfur] cluster (EC 1.14.19.35; RXN-8367)
   enzyme: ω-3 fatty acid desaturase [Arabidopsis thaliana], gene not recorded; located in chloroplast; evidence: PMID 8226956. Note: Chloroplast omega-3 desaturase desaturates 16:2 and 18:2 fatty acids to 16:3 and 18:3 on all 16:2- or 18:2-containing chloroplast membrane lipids including phosphatidylglycerol, monogalactosyldiacylglycerol, digalactosyldiaclyglycerol, and sulfoguinovosyldiacylglycerol. However, the further desaturated products of phosphatidylglycerol are minor composites of the chloroplast membrane lipid pool.
   enzyme: ω-3 fatty acid desaturase [Arabidopsis thaliana], gene not recorded; located in chloroplast; evidence: PMID 7846164. Note: Fad8-encoded fatty acid desaturase is functionally equivalent to fad7-encoded desaturase. The fad8 gene expression is low temperature induced.
21. 1-18:2-2-18:3-monogalactosyldiacylglycerol + dioxygen + 2 reduced ferredoxin [iron-sulfur] cluster + 2 H+ => 1-18:3-2-18:3-monogalactosyldiacylglycerol + 2 H2O + 2 oxidized ferredoxin [iron-sulfur] cluster (EC 1.14.19.35; RXN-8368)
   enzyme: ω-3 fatty acid desaturase [Arabidopsis thaliana], gene not recorded; located in chloroplast; evidence: PMID 8226956. Note: Chloroplast omega-3 desaturase desaturates 16:2 and 18:2 fatty acids to 16:3 and 18:3 on all 16:2- or 18:2-containing chloroplast membrane lipids including phosphatidylglycerol, monogalactosyldiacylglycerol, digalactosyldiaclyglycerol, and sulfoguinovosyldiacylglycerol. However, the further desaturated products of phosphatidylglycerol are minor composites of the chloroplast membrane lipid pool.
   enzyme: ω-3 fatty acid desaturase [Arabidopsis thaliana], gene not recorded; located in chloroplast; evidence: PMID 7846164. Note: Fad8-encoded fatty acid desaturase is functionally equivalent to fad7-encoded desaturase. The fad8 gene expression is low temperature induced.
22. 1-18:1-2-16:0-digalactosyldiacylglycerol + dioxygen + 2 reduced ferredoxin [iron-sulfur] cluster + 2 H+ => 1-18:2-2-16:0-digalactosyldiacylglycerol + 2 H2O + 2 oxidized ferredoxin [iron-sulfur] cluster (EC 1.14.19.23; RXN-8363)
   enzyme: ω-6 fatty acid desaturase [Arabidopsis thaliana], encoded by fad6 (AT4G30950); located in chloroplast; evidence: PMID 7846158, 10677432. Note: Chloroplast omega-6 desaturase is necessary for desaturating 16:1 and 18:1 fatty acids to 16:2 and 18:2 on all 16:1- or 18:1-containing chloroplast membrane lipids including phosphatidyl glycerol, monogalactosyldiacylglycerol, digalactosyldiaclyglycerol, and sulfoguinovosyldiacylglycerol. However the further desaturated products of phosphatidylglycerol are minor components of the chloroplast membrane lipid pool.
   enzyme: omega-6 fatty acid desaturase [Chlamydomonas reinhardtii], encoded by FAD6B (CHLREDRAFT_174831); evidence: PMID 17932292, 9498569. Note: Omega-6 fatty acid desaturase-like protein, protein similar to the DES6 described in AB007640 MapMan: 11.2.4 lipid metabolism.FA desaturation.omega 6 desaturase
   enzyme: omega-6 desaturase [Chlamydomonas reinhardtii], encoded by DES6 (CHLREDRAFT_56668); evidence: PMID 17932292, 9498569, 18545969. Note: DES6, omega-6-FAD, chloroplast isoform MapMan: 11.2.4 lipid metabolism.FA desaturation.omega 6 desaturase ProMEX peptides
23. 1-18:2-2-16:0-digalactosyldiacylglycerol + dioxygen + a reduced two electron carrier => 1-18:3-2-16:0-digalactosyldiacylglycerol + 2 H2O + an oxidized electron carrier (EC 1.14.19.35; RXN-8364)
   enzyme: ω-3 fatty acid desaturase [Arabidopsis thaliana], gene not recorded; located in chloroplast; evidence: PMID 8226956. Note: Chloroplast omega-3 desaturase desaturates 16:2 and 18:2 fatty acids to 16:3 and 18:3 on all 16:2- or 18:2-containing chloroplast membrane lipids including phosphatidylglycerol, monogalactosyldiacylglycerol, digalactosyldiaclyglycerol, and sulfoguinovosyldiacylglycerol. However, the further desaturated products of phosphatidylglycerol are minor composites of the chloroplast membrane lipid pool.
   enzyme: ω-3 fatty acid desaturase [Arabidopsis thaliana], gene not recorded; located in chloroplast; evidence: PMID 7846164. Note: Fad8-encoded fatty acid desaturase is functionally equivalent to fad7-encoded desaturase. The fad8 gene expression is low temperature induced.
24. 1-18:2-2-18:2-digalactosyldiacylglycerol + dioxygen + 2 reduced ferredoxin [iron-sulfur] cluster + 2 H+ => 1-18:2-2-18:3-digalactosyldiacylglycerol + 2 H2O + 2 oxidized ferredoxin [iron-sulfur] cluster (EC 1.14.19.35; RXN-8313)
   enzyme: ω-3 fatty acid desaturase [Arabidopsis thaliana], gene not recorded; located in chloroplast; evidence: PMID 8226956. Note: Chloroplast omega-3 desaturase desaturates 16:2 and 18:2 fatty acids to 16:3 and 18:3 on all 16:2- or 18:2-containing chloroplast membrane lipids including phosphatidylglycerol, monogalactosyldiacylglycerol, digalactosyldiaclyglycerol, and sulfoguinovosyldiacylglycerol. However, the further desaturated products of phosphatidylglycerol are minor composites of the chloroplast membrane lipid pool.
   enzyme: ω-3 fatty acid desaturase [Arabidopsis thaliana], gene not recorded; located in chloroplast; evidence: PMID 7846164. Note: Fad8-encoded fatty acid desaturase is functionally equivalent to fad7-encoded desaturase. The fad8 gene expression is low temperature induced.
25. 1-18:2-2-18:3-digalactosyldiacylglycerol + dioxygen + 2 reduced ferredoxin [iron-sulfur] cluster + 2 H+ => 1-18:3-2-18:3-digalactosyldiacylglycerol + 2 H2O + 2 oxidized ferredoxin [iron-sulfur] cluster (EC 1.14.19.35; RXN-8314)
   enzyme: ω-3 fatty acid desaturase [Arabidopsis thaliana], gene not recorded; located in chloroplast; evidence: PMID 8226956. Note: Chloroplast omega-3 desaturase desaturates 16:2 and 18:2 fatty acids to 16:3 and 18:3 on all 16:2- or 18:2-containing chloroplast membrane lipids including phosphatidylglycerol, monogalactosyldiacylglycerol, digalactosyldiaclyglycerol, and sulfoguinovosyldiacylglycerol. However, the further desaturated products of phosphatidylglycerol are minor composites of the chloroplast membrane lipid pool.
   enzyme: ω-3 fatty acid desaturase [Arabidopsis thaliana], gene not recorded; located in chloroplast; evidence: PMID 7846164. Note: Fad8-encoded fatty acid desaturase is functionally equivalent to fad7-encoded desaturase. The fad8 gene expression is low temperature induced.
26. 1-18:2-2-18:2-digalactosyldiacylglycerol + dioxygen + 2 reduced ferredoxin [iron-sulfur] cluster + 2 H+ => 1-18:3-2-18:2-digalactosyldiacylglycerol + 2 H2O + 2 oxidized ferredoxin [iron-sulfur] cluster (EC 1.14.19.35; RXN-8310)
   enzyme: ω-3 fatty acid desaturase [Arabidopsis thaliana], gene not recorded; located in chloroplast; evidence: PMID 8226956. Note: Chloroplast omega-3 desaturase desaturates 16:2 and 18:2 fatty acids to 16:3 and 18:3 on all 16:2- or 18:2-containing chloroplast membrane lipids including phosphatidylglycerol, monogalactosyldiacylglycerol, digalactosyldiaclyglycerol, and sulfoguinovosyldiacylglycerol. However, the further desaturated products of phosphatidylglycerol are minor composites of the chloroplast membrane lipid pool.
   enzyme: ω-3 fatty acid desaturase [Arabidopsis thaliana], gene not recorded; located in chloroplast; evidence: PMID 7846164. Note: Fad8-encoded fatty acid desaturase is functionally equivalent to fad7-encoded desaturase. The fad8 gene expression is low temperature induced.
27. 1-18:3-2-18:2-digalactosyldiacylglycerol + dioxygen + 2 reduced ferredoxin [iron-sulfur] cluster + 2 H+ => 1-18:3-2-18:3-digalactosyldiacylglycerol + 2 H2O + 2 oxidized ferredoxin [iron-sulfur] cluster (EC 1.14.19.35; RXN-8311)
   enzyme: ω-3 fatty acid desaturase [Arabidopsis thaliana], gene not recorded; located in chloroplast; evidence: PMID 8226956. Note: Chloroplast omega-3 desaturase desaturates 16:2 and 18:2 fatty acids to 16:3 and 18:3 on all 16:2- or 18:2-containing chloroplast membrane lipids including phosphatidylglycerol, monogalactosyldiacylglycerol, digalactosyldiaclyglycerol, and sulfoguinovosyldiacylglycerol. However, the further desaturated products of phosphatidylglycerol are minor composites of the chloroplast membrane lipid pool.
   enzyme: ω-3 fatty acid desaturase [Arabidopsis thaliana], gene not recorded; located in chloroplast; evidence: PMID 7846164. Note: Fad8-encoded fatty acid desaturase is functionally equivalent to fad7-encoded desaturase. The fad8 gene expression is low temperature induced.
28. 1-16:0-2-18:2-digalactosyldiacylglycerol + dioxygen + 2 reduced ferredoxin [iron-sulfur] cluster + 2 H+ => 1-16:0-2-18:3-digalactosyldiacylglycerol + 2 H2O + 2 oxidized ferredoxin [iron-sulfur] cluster (EC 1.14.19.35; RXN-8365)
   enzyme: ω-3 fatty acid desaturase [Arabidopsis thaliana], gene not recorded; located in chloroplast; evidence: PMID 8226956. Note: Chloroplast omega-3 desaturase desaturates 16:2 and 18:2 fatty acids to 16:3 and 18:3 on all 16:2- or 18:2-containing chloroplast membrane lipids including phosphatidylglycerol, monogalactosyldiacylglycerol, digalactosyldiaclyglycerol, and sulfoguinovosyldiacylglycerol. However, the further desaturated products of phosphatidylglycerol are minor composites of the chloroplast membrane lipid pool.
   enzyme: ω-3 fatty acid desaturase [Arabidopsis thaliana], gene not recorded; located in chloroplast; evidence: PMID 7846164. Note: Fad8-encoded fatty acid desaturase is functionally equivalent to fad7-encoded desaturase. The fad8 gene expression is low temperature induced.

Genes (3): fad6, FAD6B, DES6
